Drug group: Pancuronium
KEGG drug group DG00769

[Class]
* Musculo-skeletal system agent
* DG02029  Muscle relaxant
* DG01696  Peripherally-acting muscle relaxant
* DG03117  Nondepolarizing neuromuscular blocking agent
* DG01742  Quaternary ammonium compound type muscle relaxant

[Members]
* C07551  Pancuronium
* D00492  Pancuronium bromide (JP19/USP/INN)

[Comment]
* ATC code: M03AC01
